Candidate Homo sapiens genes, from OCR of the figure and alias matching: NF1, PTEN, MTOR, CDK4, RB1

Caption: Under physiological conditions, ERK signaling is regulated by extracellular signals binding to receptor tyrosine kinases (RTKs). Activated RTKs promote RAS-mediated dimerization of RAF; wild-type RAF, as hetero- or homodimers, phosphorylate and activate MEK1/2, which in turn phosphorylate and activate ERK1/2. Activated ERK promote cell cycle progression and proliferation and negatively regulates upstream signaling components (negative feedback). RTKs also regulate the PI3K-AKT-mTOR pathway. The two pathways interact at multiple points: most importantly, RAS directly binds and activates PI3K.
Paper: Overcoming resistance to BRAF inhibition in BRAF-mutated metastatic melanoma. Francesco Spagnolo, et al. Oncotarget. 2014 Nov;5(21):10206-10221. PMC4279367, Figure 1
Pathway figure: Under physiological conditions, ERK signaling is regulated by extracellular signals binding to receptor tyrosine kinases (RTKs)
